Phenotypes_for_MaBoSS (GINsim logical model, repository Amar825/BCC_logicalmodel) (part 2 of 2)

BCC model

- PIK3CA: levels 0-1. Phosphatidylinositol 4,5-bisphosphate 3-kinase catalytic subunit alpha isoform [1]
- TSC1_2: levels 0-1. Hamartin [1]  Tuberin [2]  it has been shown that aberrant expression of TSC1 and TSC2 may be present in breast cancers, renal carcinoma, transitional cell carcinoma, basal cell carcinoma, squamous cell carcinoma and shagreen patches and may serve as a prognostic marker in breast cancer [3]
- RHEB: levels 0-1. GTP-binding protein Rheb [1]
- mTORC1: levels 0-1. AKT1S1: Proline-rich AKT1 substrate 1 [1]  DEPTOR: DEP domain-containing mTOR-interacting protein [2]  MLST8: Target of rapamycin complex subunit LST8 [3]  RPTOR: Regulatory-associated protein of mTOR [4]  MTOR: Serine/threonine-protein kinase mTOR [5]  Basal cell carcinoma: When we analyzed gene expression of the MTOR pathway, MTORC1 complex components and downstream targets showed significant upregulation in most tumors such as RPTOR, RPS6KA1 and EIF4EBP1. [6]
- EIF4EBP1: levels 0-1. Eukaryotic translation initiation factor 4E-binding protein 1 [1]
- EIF4E: levels 0-1. Eukaryotic translation initiation factor 4E [1]  We found that eIF4E was over-expressed in tumor tissues, in comparison to bordering cancer-free tissue samples. [2]
- RPS6KB1: levels 0-1. Ribosomal protein S6 kinase beta-1 [1]  Analogously, Kinase Enrichment Analysis (KEA) (49) linked many of the upregulated genes with kinases that are closely associated with PI3K/AKT signaling, such as MAPK, AKT, GSK3β, CSNK, S6K, and PRKCB. [2]
- GLI_g: levels 0-1. Zinc finger protein GLI1 [1]  Zinc finger protein GLI2 [2]
- IL6R: levels 0-1; fixed. Interleukin-6 receptor subunit alpha [1]  Interleukin-6 receptor subunit beta [2]  We identified the proinflammatory IL6 pathway as a novel oncogenic cooperation partner of HH/GLI in BCC and show that HH/GLI and IL6/STAT3 signaling interact at the level of cis‐regulatory elements of common HH‐IL6 target genes. [3]
- IL4: levels 0-1. Interleukin-4 [1]  BCC showed increased expression of IL-4, IL-10, and CCL22 [2]
- IL4R: levels 0-1; fixed. Interleukin-4 receptor subunit alpha [1]  Expression of CXCL9, CCL2, CCL20, IL-4 receptor, and CD3D were increased in BCC versus normal skin. [2]
- STAT6: levels 0-1. Signal transducer and activator of transcription 6 [1]  Expression of STAT3, STAT5A, STAT5B and STAT6 was observed in all histopathological subtypes of BCC, and was stronger than the expression within the adjacent epidermis and also stronger than the expression within the epidermis in the healthy control group.[2]
- CCL17: levels 0-1. C-C motif chemokine 17 [1]
- CCL22: levels 0-1. C-C motif chemokine 22 [1]
- Apoptosis: levels 0-1
- Survival: levels 0-1
- Differentiation: levels 0-1
- Tissue_remodelling_Angiogenesis: levels 0-1
- Cell_cycle_arrest: levels 0-1
- Immune_cells: levels 0-1
- Inflammation: levels 0-1
- Th2: levels 0-1
- Th17_22: levels 0-1
- Proliferation: levels 0-1

Logical rules
- TRAF6: level 1 if TRAF3IP2; otherwise 0
   inputs: TRAF3IP2 (activates)
- TAK1: level 1 if TRAF6; otherwise 0
   inputs: TRAF6 (activates)
- IKBKB: level 1 if (TAK1 and IKBKG) or (AKT and IKBKG) or (TRAF2 and RIPK1) or not TNFAIP3; otherwise 0
   inputs: TAK1 (activates), RIPK1 (activates), TNFAIP3 (inhibits), NEMO (activates), Akt1/2 (activates), TRAF2 (activates)
- IkB: level 1 if (not IKBKB and NFKB) or VDR; otherwise 0
   inputs: VDR (activates), IKBKB (inhibits), NFKB (activates)
- NFKBIZ: level 1 if IL17R; otherwise 0
   inputs: IL17R (activates)
- NEMO: level 1 if TRAF6 and TAK1; otherwise 0
   inputs: TAK1 (activates), TRAF6 (activates)
- NFKB: level 1 if IKBKB and EP2 and not NFKBIA; otherwise 0
   inputs: IKBKB (activates), EP2 (activates), IkB (inhibits)
- TNFAIP3: level 1 if NFKB; otherwise 0
   inputs: NFKB (activates)
- P38: level 1 if (IL22R or TAK1 or SOCS1 or SOCS3) and not GSK3B; otherwise 0
   inputs: TAK1 (activates), SOCS1 (activates), GSK3B (inhibits), SOCS3 (activates), IL22R (activates)
- ERK1_2: level 1 if (TAK1 or RIPK1 or IL22R or SOCS1 or EGFR or HRAS or IL6R) and not (VDR or SOCS3); otherwise 0
   inputs: VDR (inhibits), TAK1 (activates), RIPK1 (activates), SOCS1 (activates), HRAS (activates), EGFR (activates), SOCS3 (inhibits), IL22R (activates), IL6R (activates)
- JNK: level 1 if (TAK1 or IL22R or RAC3 or EP2) and not SOCS3; otherwise 0
   inputs: TAK1 (activates), EP2 (activates), SOCS3 (inhibits), RAC3 (activates), IL22R (activates)
- MNK1: level 1 if P38; otherwise 0
   inputs: P38 (activates)
- PIK3R1: level 1 if IL22R or EGFR; otherwise 0
   inputs: EGFR (activates), IL22R (activates)
- PDPK1: level 1 if PIK3CA; otherwise 0
   inputs: PIK3CA (activates)
- Akt1/2: level 1 if (PDPK1 or SOCS1) and not SOCS3; otherwise 0
   inputs: SOCS1 (activates), PDPK1 (activates), SOCS3 (inhibits)
- AP1: level 1 if P38 or ERK1_2 or JNK or AKT; otherwise 0
   inputs: Akt1/2 (activates), P38 (activates), JNK (activates), ERK1_2 (activates)
- CREB1: level 1 if (ERK1_2 and AKT and PRKACA) or (P38 and AKT and PRKACA); otherwise 0
   inputs: PRKACA (activates), Akt1/2 (activates), P38 (activates), ERK1_2 (activates)
- PRKACA: level 1 if EP2 and GNAS; otherwise 0
   inputs: EP2 (activates), GNAS (activates)
- RIPK1: level 1 if FADD; otherwise 0
   inputs: FADD (activates)
- TRADD: level 1 if TNFRSF1A; otherwise 0
   inputs: TNFRSF1A (activates)
- TRAF2: level 1 if TRADD; otherwise 0
   inputs: TRADD (activates)
- FADD: level 1 if TRADD and not CSNK1A1; otherwise 0
   inputs: TRADD (activates), CSNK1A1 (inhibits)
- CASP8: level 1 if not (CFLAR and ERK1_2) or TP53; otherwise 0
   inputs: CFLAR (inhibits), TP53 (activates), ERK1_2 (inhibits)
- CFLAR: level 1 if NFKB or GLI_f; otherwise 0
   inputs: GLI_f (activates), NFKB (activates)
- IL8: level 1 if (STAT3 and NFKB) or CREB1; otherwise 0
   inputs: CREB1 (activates), STAT3 (activates), NFKB (activates)
- IL6: level 1 if CREB1 or NFKB or STAT3; otherwise 0
   inputs: CREB1 (activates), STAT3 (activates), NFKB (activates)
- BAD: level 1 if not AKT or not ERK1_2 or TP53; otherwise 0
   inputs: Akt1/2 (inhibits), TP53 (activates), ERK1_2 (inhibits)
- BCL2: level 1 if GLI_f and (STAT3 or NFKB) and not (BAD or TP53); otherwise 0
   inputs: STAT3 (activates), BAD (inhibits), TP53 (inhibits), GLI_f (activates), NFKB (activates)
- p21: level 1 if ((CEBP or STAT1 or VDR or TP53) and not MYC) or not GLI_f; otherwise 0
   inputs: VDR (activates), MYC (inhibits), TP53 (activates), CEBP (activates), STAT1 (activates), GLI_f (inhibits)
- CCND1: level 1 if GLI_f and (STAT3 or NFKB or MYC or TCF_LEF) and not (VDR or GSK3B or FOXO3); otherwise 0
   inputs: VDR (inhibits), GSK3B (inhibits), MYC (activates), STAT3 (activates), FOXO3 (inhibits), GLI_f (activates), NFKB (activates), TCF_LEF (activates)
- STAT1: level 1 if (EGFR or P38) and not VDR; otherwise 0
   inputs: VDR (inhibits), EGFR (activates), P38 (activates)
- IL36: level 1 if NFKB; otherwise 0
   inputs: NFKB (activates)
- CEBP: level 1 if TRAF3IP2; otherwise 0
   inputs: TRAF3IP2 (activates)
- IL19: level 1 if STAT3 and NFKBIZ; otherwise 0
   inputs: NFKBIZ (activates), STAT3 (activates)
- STAT3: level 1 if (IL17R or EGFR or IL6R or IL22R or not SIRT1) and not VDR; otherwise 0
   inputs: VDR (inhibits), EGFR (activates), IL17R (activates), SIRT1 (inhibits), IL22R (activates), IL6R (activates)
- SOCS3: level 1 if not STAT3; otherwise 0
   inputs: STAT3 (inhibits)
- SOCS1: level 1 if STAT1 or STAT6; otherwise 0
   inputs: STAT6 (activates), STAT1 (activates)
- SIRT1: level 1 if MYC; otherwise 0
   inputs: MYC (activates)
- AA: level 1 if cPLA2a; otherwise 0
   inputs: cPLA2a (activates)
- cPLA2a: level 1 if ERK1_2 or P38 or JNK or MNK1 or NFKB or SMO; otherwise 0
   inputs: SMO (activates), P38 (activates), NFKB (activates), JNK (activates), ERK1_2 (activates), MNK1 (activates)
- PTGS2: level 1 if NFKB or CEBP or (TCF_LEF and CTNNB1); otherwise 0
   inputs: CEBP (activates), CTNNB1 (activates), NFKB (activates), TCF_LEF (activates)
- PGE2: level 1 if COX2 and AA; otherwise 0
   inputs: AA (activates), PTGS2 (activates)
- PGI2: level 1 if COX2 and AA; otherwise 0
   inputs: AA (activates), PTGS2 (activates)
- ALOX5: level 1 if SP1; otherwise 0
   inputs: SP1 (activates)
- LTB4: level 1 if AA and ALOX5; otherwise 0
   inputs: AA (activates), ALOX5 (activates)
- SP1: level 1 if ERK1_2; otherwise 0
   inputs: ERK1_2 (activates)
- TRAF3IP2: level 1 if IL17R; otherwise 0
   inputs: IL17R (activates)
- KRT1: level 1 if not (IL22R or GLI_f) or VDR; otherwise 0
   inputs: VDR (activates), GLI_f (inhibits), IL22R (inhibits)
- Filaggrin: level 1 if STAT1 and not ERK1_2 and not P38 and not IL22R and VDR; otherwise 0
   inputs: VDR (activates), P38 (inhibits), STAT1 (activates), ERK1_2 (inhibits), IL22R (inhibits)
- TNFa: level 1 if CREB1 or NFKB; otherwise 0
   inputs: CREB1 (activates), NFKB (activates)
- IL1B: level 1 if NFKB or STAT1; otherwise 0
   inputs: STAT1 (activates), NFKB (activates)
- CCL2: level 1 if NFKB or STAT1; otherwise 0
   inputs: STAT1 (activates), NFKB (activates)
- CCL5: level 1 if NFKB or STAT1; otherwise 0
   inputs: STAT1 (activates), NFKB (activates)
- CCL20: level 1 if STAT3; otherwise 0
   inputs: STAT3 (activates)
- CXCL1: level 1 if NFKB or STAT3 or CEBP or SMO; otherwise 0
   inputs: SMO (activates), STAT3 (activates), CEBP (activates), NFKB (activates)
- CXCL2: level 1 if NFKB or GLI_f; otherwise 0
   inputs: GLI_f (activates), NFKB (activates)
- CXCL5: level 1 if STAT3 or CEBP; otherwise 0
   inputs: STAT3 (activates), CEBP (activates)
- EGFR: level 1 if (EP2 or IL17R) and not VDR; otherwise 0
   inputs: VDR (inhibits), IL17R (activates), EP2 (activates)
- EP2_g: level 1 if not STAT3 or SP1; otherwise 0
   inputs: SP1 (activates), STAT3 (inhibits)
- S100A7: level 1 if AP1 and GLI_f; otherwise 0
   inputs: AP1 (activates), GLI_f (activates)
- S100A8: level 1 if STAT3; otherwise 0
   inputs: STAT3 (activates)
- S100A9: level 1 if STAT3 and GLI_f; otherwise 0
   inputs: STAT3 (activates), GLI_f (activates)
- DEFB4A: level 1 if NFKB and NFKBIZ; otherwise 0
   inputs: NFKBIZ (activates), NFKB (activates)
- CSF3: level 1 if NFKB and NFKBIZ; otherwise 0
   inputs: NFKBIZ (activates), NFKB (activates)
- CCL7: level 1 if SP1; otherwise 0
   inputs: SP1 (activates)
- FOXO3: level 1 if not AKT; otherwise 0
   inputs: Akt1/2 (inhibits)
- IL23: level 1 if NFKB; otherwise 0
   inputs: NFKB (activates)
- SMO: level 1 if (AA and not PTCH1) or not PTCH1; otherwise 0
   inputs: PTCH1 (inhibits), AA (activates)
- SUFU: level 1 if PRKACA and not SMO; otherwise 0
   inputs: SMO (inhibits), PRKACA (activates)
   PMID 32961989
- GLI_f: level 1 if (SMO or JNK or RPS6KB1) and not SUFU and not (GSK3B or CSNK1A1 or PRKACA or VDR); otherwise 0
   inputs: VDR (inhibits), SMO (activates), RPS6KB1 (activates), GSK3B (inhibits), PRKACA (inhibits), CSNK1A1 (inhibits), SUFU (inhibits), JNK (activates)
- GSK3B: level 1 if CSNK1A1 and not (AKT or PRKACA or DVL1 or ERK1_2 or COX2); otherwise 0
   inputs: DVL1 (inhibits), PRKACA (inhibits), Akt1/2 (inhibits), CSNK1A1 (activates), PTGS2 (inhibits), ERK1_2 (inhibits)
- CCND2: level 1 if MYC or GLI_f; otherwise 0
   inputs: MYC (activates), GLI_f (activates)
- MYCN: level 1 if GLI_f; otherwise 0
   inputs: GLI_f (activates)
- PDGFRA: level 1 if GLI_f; otherwise 0
   inputs: GLI_f (activates)
- FOXE1: level 1 if GLI_f; otherwise 0
   inputs: GLI_f (activates)
- MMP9: level 1 if GLI_f or NFKB; otherwise 0
   inputs: GLI_f (activates), NFKB (activates)
- LRP5_6: level 1 if FZD; otherwise 0
   inputs: FZD (activates)
- DVL1: level 1 if FZD or LRP5_6; otherwise 0
   inputs: LRP5_6 (activates), FZD (activates)
- AXIN1: level 1 if GSK3B and CSNK1A1 and GNAS and not LRP5_6; otherwise 0
   inputs: GSK3B (activates), CSNK1A1 (activates), LRP5_6 (inhibits), GNAS (activates)
- GNAS: level 1 if EP2 or FZD; otherwise 0
   inputs: EP2 (activates), FZD (activates)
- APC: level 1 if AXIN1 and GSK3B and not DVL1; otherwise 0
   inputs: DVL1 (inhibits), GSK3B (activates), AXIN1 (activates)
- CTNNB1: level 1 if AKT and not (APC and CSNK1A1 and VDR); otherwise 0
   inputs: VDR (inhibits), Akt1/2 (activates), APC (inhibits), CSNK1A1 (inhibits)
- RAC3: level 1 if DVL1; otherwise 0
   inputs: DVL1 (activates)
- MYC: level 1 if (CTNNB1 and TCF_LEF and not GSK3B) or (JNK and not GSK3B); otherwise 0
   inputs: GSK3B (inhibits), CTNNB1 (activates), JNK (activates), TCF_LEF (activates)
- JUN: level 1 if JNK and not GSK3B; otherwise 0
   inputs: GSK3B (inhibits), JNK (activates)
- TCF_LEF: level 1 if CTNNB1; otherwise 0
   inputs: CTNNB1 (activates)
- SOX9: level 1 if TCF_LEF or ERK1_2; otherwise 0
   inputs: ERK1_2 (activates), TCF_LEF (activates)
- LGR5: level 1 if TCF_LEF; otherwise 0
   inputs: TCF_LEF (activates)
- KRT17: level 1 if JUN or STAT3 or STAT1; otherwise 0
   inputs: STAT3 (activates), STAT1 (activates), JUN (activates)
- IGF2BP1: level 1 if MYC; otherwise 0
   inputs: MYC (activates)
- PGF2a: level 1 if COX2 and AA; otherwise 0
   inputs: AA (activates), PTGS2 (activates)
- FST: level 1 if GLI_f; otherwise 0
   inputs: GLI_f (activates)
- TERT: level 1 if (TCF_LEF and CTNNB1) or AKT; otherwise 0
   inputs: Akt1/2 (activates), CTNNB1 (activates), TCF_LEF (activates)
- BIRC5: level 1 if GLI_f and ((TCF_LEF and CTNNB1) or STAT3 or SP1 or NFKB) and not TP53; otherwise 0
   inputs: SP1 (activates), STAT3 (activates), TP53 (inhibits), CTNNB1 (activates), GLI_f (activates), NFKB (activates), TCF_LEF (activates)
- MMP1: level 1 if TCF_LEF and CTNNB1; otherwise 0
   inputs: CTNNB1 (activates), TCF_LEF (activates)
- MMP3: level 1 if TCF_LEF and CTNNB1; otherwise 0
   inputs: CTNNB1 (activates), TCF_LEF (activates)
- TP53: level 1 if (ERK1_2 or P38 or CHEK2 or CHEK1 or JNK or GSK3B) and not MDM2; otherwise 0
   inputs: CHEK1 (activates), GSK3B (activates), CHEK2 (activates), P38 (activates), MDM2 (inhibits), JNK (activates), ERK1_2 (activates)
- ATM: level 1 if ATR and DNAdam; otherwise 0
   inputs: ATR (activates), DNAdam (activates)
- ATR: level 1 if CDKN2A or DNAdam; otherwise 0
   inputs: DNAdam (activates), CDKN2A (activates)
- CHEK1: level 1 if ATR and not AKT; otherwise 0
   inputs: ATR (activates), Akt1/2 (inhibits)
- CHEK2: level 1 if ATM; otherwise 0
   inputs: ATM (activates)
- MDM2: level 1 if AKT and not (ATM or ATR or CDKN2A); otherwise 0
   inputs: ATM (inhibits), ATR (inhibits), Akt1/2 (activates), CDKN2A (inhibits)
- CDKN2A: level 1 if DNAdam; otherwise 0
   inputs: DNAdam (activates)
- GADD45A: level 1 if TP53; otherwise 0
   inputs: TP53 (activates)
- SFN: level 1 if TP53; otherwise 0
   inputs: TP53 (activates)
- BAX: level 1 if TP53 or not GLI_f; otherwise 0
   inputs: TP53 (activates), GLI_f (inhibits)
- FAS: level 1 if TP53 or not GLI_f; otherwise 0
   inputs: TP53 (activates), GLI_f (inhibits)
- HRAS: level 1 if EGFR; otherwise 0
   inputs: EGFR (activates)
- PIK3CA: level 1 if HRAS or PIK3R1 or ERK1_2; otherwise 0
   inputs: HRAS (activates), PIK3R1 (activates), ERK1_2 (activates)
- TSC1_2: level 1 if GSK3B and not (ERK1_2 or AKT); otherwise 0
   inputs: GSK3B (activates), Akt1/2 (inhibits), ERK1_2 (inhibits)
- RHEB: level 1 if not TSC1_2; otherwise 0
   inputs: TSC1_2 (inhibits)
- mTORC1: level 1 if RHEB; otherwise 0
   inputs: RHEB (activates)
- EIF4EBP1: level 1 if not mTORC1; otherwise 0
   inputs: mTORC1 (inhibits)
- EIF4E: level 1 if MNK1 and not EIF4EBP1; otherwise 0
   inputs: EIF4EBP1 (inhibits), MNK1 (activates)
- RPS6KB1: level 1 if mTORC1 and PDPK1; otherwise 0
   inputs: mTORC1 (activates), PDPK1 (activates)
- GLI_g: level 1 if GLI_f; otherwise 0
   inputs: GLI_f (activates)
- IL4: level 1 if GLI_f or AP1 or NFKB; otherwise 0
   inputs: AP1 (activates), GLI_f (activates), NFKB (activates)
- STAT6: level 1 if IL4R; otherwise 0
   inputs: IL4R (activates)
- CCL17: level 1 if STAT6; otherwise 0
   inputs: STAT6 (activates)
- CCL22: level 1 if STAT6; otherwise 0
   inputs: STAT6 (activates)
- Apoptosis: level 1 if BAX or FAS or BAD or CASP8 or FOXO3; otherwise 0
   inputs: BAX (activates), FAS (activates), BAD (activates), CASP8 (activates), FOXO3 (activates)
- Survival: level 1 if BCL2 or CCND1 or CCND2 or TERT or BIRC5 or SOX9 or EIF4E or CFLAR or SIRT1; otherwise 0
   inputs: CCND2 (activates), CCND1 (activates), SOX9 (activates), BCL2 (activates), EIF4E (activates), CFLAR (activates), TERT (activates), SIRT1 (activates), BIRC5 (activates)
- Differentiation: level 1 if FLG or KRT1; otherwise 0
   inputs: KRT1 (activates), Filaggrin (activates)
- Tissue_remodelling_Angiogenesis: level 1 if MMP1 or MMP3 or MMP9 or FST or LTB4 or PGF2a or PDGFRA; otherwise 0
   inputs: LTB4 (activates), MMP1 (activates), MMP9 (activates), FST (activates), PDGFRA (activates), MMP3 (activates), PGF2a (activates)
- Cell_cycle_arrest: level 1 if GADD45A or CDKN1A or SFN; otherwise 0
   inputs: GADD45A (activates), p21 (activates), SFN (activates)
- Immune_cells: level 1 if CCL7 or CXCL1 or CXCL2 or CXCL5 or CSF3; otherwise 0
   inputs: CCL7 (activates), CSF3 (activates), CXCL5 (activates), CXCL1 (activates), CXCL2 (activates)
- Inflammation: level 1 if S100A7 or S100A8 or S100A9 or DEFB4A or EP2_g; otherwise 0
   inputs: EP2_g (activates), S100A9 (activates), S100A7 (activates), DEFB4A (activates), S100A8 (activates)
- Th2: level 1 if IL4 or IL6 or CCL17 or CCL22; otherwise 0
   inputs: IL6 (activates), CCL22 (activates), IL4 (activates), CCL17 (activates)
- Th17_22: level 1 if IL23 or IL36 or IL1B or TNFa or CCL2 or CCL5 or CCL20; otherwise 0
   inputs: CCL5 (activates), TNFa (activates), CCL20 (activates), IL23 (activates), CCL2 (activates), IL1B (activates), IL36 (activates)
- Proliferation: level 1 if FOXE1 or MYCN or LGR5 or IGF2BP1 or KRT17 or RPS6KB1 or GLI_g or PGE2 or IL8 or IL19; otherwise 0
   inputs: KRT17 (activates), PGE2 (activates), RPS6KB1 (activates), IGF2BP1 (activates), FOXE1 (activates), LGR5 (activates), GLI_g (activates), IL19 (activates), MYCN (activates), IL8 (activates)